Pyridoxine 5'-phosphate biosynthesis in Ehrlichia chaffeensis (strain ATCC CRL-10679 / Arkansas)

Class: Cofactor biosynthesis

Sub-pathway: pyridoxine 5'-phosphate from D-erythrose 4-phosphate
Step 5 of 5: Pyridoxine 5'-phosphate synthase, gene pdxJ (ECH_0805), UniProt Q2GG30, EC 2.6.99.2
  3-amino-2-oxopropyl phosphate + 1-deoxy-D-xylulose 5-phosphate = pyridoxine 5'-phosphate + phosphate + 2 H2O + H(+) [RHEA:15265]
  Location: Cytoplasm
  Evidence for the pathway: by sequence model
